NUP57 (SGD:S000003351)
GO-CAM causal activity model. Organism: Saccharomyces cerevisiae S288C.

Annotated activities:
- NUP57 acts in nuclear pore organization [mutant phenotype: PMID 14960378]
- NUP57 acts in protein localization to nuclear inner membrane [genetic interaction: PMID 21659568]
- NUP57 acts in NLS-bearing protein import into nucleus [genetic interaction: PMID 15039779]
- NUP57 acts in protein import into nucleus [mutant phenotype: PMID 9725905]
- NUP57 has structural constituent of nuclear pore [physical interaction: PMID 17418788]
Other statements:
- NUP57 (part of nuclear pore central transport channel) [direct assay: PMID 24574455]
- NUP57 (part of nuclear pore) [direct assay: PMID 10684247]